Advances in Understanding the Peptide Neurotransmitter NAAG and Appearance of a New Member of the NAAG Neuropeptide Family
Advances in Understanding the Peptide Neurotransmitter NAAG and Appearance of a New Member of the NAAG Neuropeptide Family. Joseph H. Neale, et al. J Neurochem. ;118(4):490-498. PMC3137677

In part A, the neuron expresses NAAG synthetase I (NAAGS I), an enzyme that mediates the synthesis of NAAG but not NAAG2. In this cell, NAAG is co-released with a primary amine transmitter, such as glutamate, under conditions of elevated neuronal activity. While the primary transmitter is released into the immediate synaptic space, the peptide is released perisynaptically where it activates presynaptic and glial type 3 metabotropic glutamate receptors (mGluR3). NAAG is inactivated by glutamate carboxypeptidases II (GCPII) and III (GCPIII), forming N-acetylaspartate (NAA) and glutamate (Glu), which are transported into glial cells. While GCPIII is expressed by neurons and glia in cell culture (), its localization on presynaptic ending is purely speculative. High levels of glutamate-mediated neurotransmission are associated with several clinical disorders including traumatic brain injury, stroke, peripheral neuropathy, inflammatory pain and schizophrenia. NAAG inhibits glutamate release by activation of presynaptic mGluR3 receptors. Inhibition of the peptidases GCPII and GCPIII by a NAAG peptidase inhibitor, such as ZJ43, reduces inactivation of NAAG. In animal models of these disorders, the NAAG peptidase inhibitor-mediated elevation of peptide levels increases the activation of mGlu3 receptors on axon endings, inhibiting further glutamate release and reducing the pathology. In a second neuroprotective pathway, NAAG activation of mGlu3 receptors on glial cells stimulates the release of a trophic factor, transforming growth factor β (TGF-β).In Part B, the neuron expresses NAAG synthetase II (NAAGSII), an enzyme that mediates the synthesis of NAAG and NAAG2. In this model, we propose that NAAG2 and perhaps NAAG are co-released with a primary amine transmitter, again as it the case for other neuropeptides, under conditions of elevated neuronal activity. The receptor that NAAG2 might activate has not been identified but is likely to be defined in the near future. Since GCPII hydrolyzes both NAAG and NAAG2, peptidase inhibitors such as ZJ43 can be predicted also to elevate levels of NAAG2 and increase its activity.

Text mining of the figure suggests these Homo sapiens genes: TGFB3, GRM2, TGFB2, RIMKLB, GRM1, GRM3, GRM4, GRM6, GRM7, TGFB1, FOLH1, GRM5, GRM8
